Pathway figure: miR-146a promotes growth of osteosarcoma cells by targeting ZNRF3/GSK-3B/Beta-catenin signaling pathway
Paper: miR-146a promotes growth of osteosarcoma cells by targeting ZNRF3/GSK-3β/β-catenin signaling pathway. Chun Zhou, et al. Oncotarget. 2017 Sep 26;8(43):74276-74286. PMC5650339, Figure 8
Text mining of the figure suggests these Homo sapiens genes: AGO2, ZNRF3, GSK3B, CTNNB1

Caption: miR-146 reduced the transcriptional level of ZNFR3 gene by binding to its 3’ UTR, upregulated the expression of p-GSK-3β and β-catenin, but downregulated GSK-3β expression, thereby leading to the tumorigenesis of OS.
